Pathway: pentose phosphate pathway
Organism: Acinetobacter baumannii (strain AB0057)

Class: Carbohydrate degradation

Sub-pathway: D-ribose 5-phosphate from D-ribulose 5-phosphate (non-oxidative stage)
Step 1 of 1: Ribose-5-phosphate isomerase A, gene rpiA (AB57_2251), UniProt B7I936, EC 5.3.1.6
  aldehydo-D-ribose 5-phosphate = D-ribulose 5-phosphate [RHEA:14657]
  Evidence for the pathway: by sequence model
